# 4-keto-2-undecylpyrroline,NADH: oxidoreductase
KEGG reaction R11666

[Equation]
4-Keto-2-undecylpyrroline + NADH + H+ <=> 2-Undecylpyrrole + NAD+ + H2O

[Compounds]
  H2O (C00001, H2O)
  NAD+ (C00003, C21H28N7O14P2)
  NADH (C00004, C21H29N7O14P2)
  H+ (C00080, H)
  4-Keto-2-undecylpyrroline (C21573, C15H27NO)
  2-Undecylpyrrole (C21574, C15H27N)

[Substrate-product pairs]
  4-Keto-2-undecylpyrroline / 2-Undecylpyrrole (RC03484)

[Pathways]
  Prodigiosin biosynthesis (map00333)
  Metabolic pathways (map01100)
  Biosynthesis of secondary metabolites (map01110)

[Modules]
  Undecylprodigiosin biosynthesis, L-proline => undecylprodigiosin (M00838)

[Orthologs]
  oxidoreductase (redK, K21793)

[Comment]
  NADPH+ (see R11663)

[References]
  Williamson NR et al. Biosynthesis of the red antibiotic, prodigiosin, in Serratia: identification of a novel 2-methyl-3-n-amyl-pyrrole (MAP) assembly pathway, definition of the terminal condensing enzyme, and implications for undecylprodigiosin biosynthesis in Streptomyces. Mol Microbiol 56:971-89 (2005) PMID:15853884
